Curated chemical-gene interactions, Comparative Toxicogenomics Database
Organism: Homo sapiens

The compound results in increased expression of protein:
- CCL3, CCL4, IL1B, IL6, TNF (PMID 19874226)
- IFNG (PMID 12496413)

The compound results in increased expression of mRNA:
- IL31 (PMID 19281909)

The compound results in increased secretion of protein:
- TNF (PMID 32345916)

Interactions in context:
- Tigecycline inhibits the reaction [the compound results in increased expression of CCL3 protein] (PMID 19874226)
- Tigecycline inhibits the reaction [the compound results in increased expression of CCL4 protein] (PMID 19874226)
- Tigecycline inhibits the reaction [the compound results in increased expression of IL1B protein] (PMID 19874226)
- Tigecycline inhibits the reaction [the compound results in increased expression of IL6 protein] (PMID 19874226)
- Cannabidiol inhibits the reaction [the compound results in increased secretion of TNF protein] (PMID 32345916)
- Tigecycline inhibits the reaction [the compound results in increased expression of TNF protein] (PMID 19874226)

Effects on cell and tissue processes:
- [Tretinoin results in increased cell differentiation] promotes the reaction [the compound results in increased cell population proliferation], in Dendritic Cells, T-Lymphocytes (PMID 15454112)
- the compound results in increased cell population proliferation, in T-Lymphocytes (PMID 15454112, 19874226)
- Tigecycline inhibits the reaction [the compound results in increased cell population proliferation], in T-Lymphocytes (PMID 19874226)

Compound: enterotoxin B, staphylococcal (MeSH C031818)
